Lesiczka2024 - Genome-scale metabolic model of Rickettsia helvetica (BioModels MODEL2404170002): Phenylalanine, tyrosine and tryptophan biosynthesis
Organism: Rickettsia helvetica
7 reactions and 3 genes.
The model assigns no subsystems; reactions are grouped by the KEGG pathway of their KEGG reaction, so a group may be only a fragment of its pathway.

reaction | equation | compartment | EC | gene rule | PMID
3-dehydroquinate dehydratase, irreversible | 3-Dehydroquinate → 3-Dehydroshikimate + H2O | cytosol | 4.2.1.10 | Ir9_Rh_00590 | -
Dehydroshikimate dehydratase | 3-Dehydroshikimate → 3,4-Dihydroxybenzoate + H2O | cytosol | 4.2.1.118 | - | -
3-phosphoshikimate 1-carboxyvinyltransferase | Phosphoenolpyruvate + Shikimate 5-phosphate ⇌ 5-O-(1-Carboxyvinyl)-3-phosphoshikimate + Phosphate | cytosol | 2.5.1.19 | - | -
Chorismate synthase | 5-O-(1-Carboxyvinyl)-3-phosphoshikimate → Chorismate + Phosphate | cytosol | 4.2.3.5 | - | -
Phenylalanine transaminase | 2-Oxoglutarate + L-Phenylalanine ⇌ L-Glutamate + Phenylpyruvate | cytosol | 2.6.1.1, 2.6.1.5, 2.6.1.57, 2.6.1.9 | Ir9_Rh_00682 or Ir9_Rh_01219 | -
Tyrosine transaminase | 2-Oxoglutarate + L-Tyrosine ⇌ 3-(4-Hydroxyphenyl)pyruvate + L-Glutamate | cytosol | 2.6.1.1, 2.6.1.5, 2.6.1.57, 2.6.1.9 | Ir9_Rh_00682 or Ir9_Rh_01219 | -
Tyrosine transaminase  irreversible | 3-(4-Hydroxyphenyl)pyruvate + L-Glutamate → 2-Oxoglutarate + L-Tyrosine | cytosol | 2.6.1.1, 2.6.1.5, 2.6.1.57, 2.6.1.9 | Ir9_Rh_00682 | -